One subsystem of iUMNK88_1353, a genome-scale metabolic model of Escherichia coli UMNK88: 228 reactions and 179 genes (part 2 of 2).

109. Coproporphyrinogen oxidase (O2 required), EC 1.3.3.3
   Coproporphyrinogen III + 2 H+ + O2 => 2 CO2 + 2 H2O + Protoporphyrinogen IX  (cytosol)
   Genes: UMNK88_3039

110. Protoporphyrinogen oxidase (aerobic), EC 1.3.3.4
   1.5 O2 + Protoporphyrinogen IX => 3 H2O + Protoporphyrin  (cytosol)
   Genes: UMNK88_4678

111. Protoporphyrinogen oxidase (anaerobic), EC 1.3.3.4
   3 Fumarate + Protoporphyrinogen IX => Protoporphyrin + 3 Succinate  (cytosol)
   Genes: UMNK88_4678

112. Oxygen Independent coproporphyrinogen-III oxidase, EC 1.3.98.3, 1.3.99.22
   2 S-Adenosyl-L-methionine + Coproporphyrinogen III => 2 CO2 + 2 5'-Deoxyadenosine + 2 L-Methionine + Protoporphyrinogen IX  (cytosol)
   Genes: hemN [UMNK88_4699]

113. O-Phospho-4-hydroxy-L-threonine:2-oxoglutarate aminotransferase, EC 2.6.1.52
   L-Glutamate + 2-Oxo-3-hydroxy-4-phosphobutanoate <=> 2-Oxoglutarate + O-Phospho-4-hydroxy-L-threonine  (cytosol)
   Genes: serC [UMNK88_1059]

114. 2-succinyl-5-enolpyruvyl-6-hydroxy-3-cyclohexene-1-carboxylate synthase, EC 2.2.1.9
   2-Oxoglutarate + H+ + Isochorismate => 2-succinyl-5-enolpyruvyl-6-hydroxy-3-cyclohexene-1-carboxylate + CO2  (cytosol)
   Genes: menD [UMNK88_2817]

115. 2-succinyl-6-hydroxy-2,4-cyclohexadiene 1-carboxylate synthase, EC 4.2.99.20
   2-succinyl-5-enolpyruvyl-6-hydroxy-3-cyclohexene-1-carboxylate => 2-Succinyl-6-hydroxy-2,4-cyclohexadiene-1-carboxylate + Pyruvate  (cytosol)
   Genes: UMNK88_2816

116. O-succinylbenzoate-CoA synthase, EC 4.2.1.113
   2-Succinyl-6-hydroxy-2,4-cyclohexadiene-1-carboxylate => H2O + O-Succinylbenzoate  (cytosol)
   Genes: menC [UMNK88_2814]

117. O-succinylbenzoate-CoA ligase, EC 6.2.1.26
   ATP + Coenzyme A + O-Succinylbenzoate => AMP + Diphosphate + O-Succinylbenzoyl-CoA  (cytosol)
   Genes: menE [UMNK88_2813]

118. 1,4-dihydroxy-2-napthoyl-CoA synthase
   H+ + O-Succinylbenzoyl-CoA => 1,4-dihydroxy-2-napthoyl-CoA + H2O  (cytosol)
   Genes: menB [UMNK88_2815]

119. 1,4-dihydroxy-2-napthoyl-CoA thioesterase
   1,4-dihydroxy-2-napthoyl-CoA + H2O => Coenzyme A + 1,4-Dihydroxy-2-naphthoate + H+  (cytosol)
   Genes: ybgC [UMNK88_774]

120. Naphthoate synthase, EC 4.1.3.36
   O-Succinylbenzoyl-CoA => Coenzyme A + 1,4-Dihydroxy-2-naphthoate  (cytosol)
   Genes: menB [UMNK88_2815]

121. 4-Hydroxy-L-threonine synthase, EC 4.2.3.1
   H2O + O-Phospho-4-hydroxy-L-threonine => 4-Hydroxy-L-threonine + Phosphate  (cytosol)
   Genes: thrC [UMNK88_3]

122. 4-Hydroxy-L-threonine kinase, EC 2.7.1
   4-Hydroxy-L-threonine + ATP => ADP + H+ + O-Phospho-4-hydroxy-L-threonine  (cytosol)
   Genes: thrB [UMNK88_2]

123. 4-amino-2-methyl-5-phosphomethylpyrimidine synthetase
   5-amino-1-(5-phospho-D-ribosyl)imidazole + H2O + Nicotinamide adenine dinucleotide => 4-Amino-2-methyl-5-phosphomethylpyrimidine + 2 Formate + 3 H+ + Nicotinamide adenine dinucleotide - reduced  (cytosol)
   Genes: thiC [UMNK88_4835]

124. Phosphomethylpyrimidine kinase, EC 2.7.4.7
   4-Amino-2-methyl-5-phosphomethylpyrimidine + ATP => 2-Methyl-4-amino-5-hydroxymethylpyrimidine diphosphate + ADP  (cytosol)
   Genes: thiD [UMNK88_2646]

125. 2-Methyl-4-amino-5-hydroxymethylpyrimidine diphosphatase
   2-Methyl-4-amino-5-hydroxymethylpyrimidine diphosphate + H2O => 4-Amino-2-methyl-5-phosphomethylpyrimidine + H+ + Phosphate  (cytosol)
   Genes: UMNK88_498 or UMNK88_1466

126. Aspartate 1-decarboxylase, EC 4.1.1.15, 4.1.1.11
   L-Aspartate + H+ => Beta-Alanine + CO2  (cytosol)
   Genes: panD [UMNK88_130]

127. Pantothenate synthase, EC 6.3.2.1
   Beta-Alanine + ATP + (R)-Pantoate => AMP + H+ + (R)-Pantothenate + Diphosphate  (cytosol)
   Genes: panC [UMNK88_133]

128. Pantothenate kinase, EC 2.7.1.33
   ATP + (R)-Pantothenate => D-4'-Phosphopantothenate + ADP + H+  (cytosol)
   Genes: coaA [UMNK88_4814]

129. Phosphopantothenate-cysteine ligase, EC 6.3.2.5
   D-4'-Phosphopantothenate + CTP + L-Cysteine => N-((R)-4-Phosphopantothenoyl)-L-cysteine + CMP + H+ + Diphosphate  (cytosol)
   Genes: UMNK88_4423

130. Phosphopantothenoylcysteine decarboxylase, EC 4.1.1.36
   N-((R)-4-Phosphopantothenoyl)-L-cysteine + H+ => CO2 + Pantetheine 4'-phosphate  (cytosol)
   Genes: UMNK88_4423

131. Pantetheine-phosphate adenylyltransferase, EC 2.7.7.3
   ATP + H+ + Pantetheine 4'-phosphate => Dephospho-CoA + Diphosphate  (cytosol)
   Genes: coaD [UMNK88_4418]

132. Dephospho-CoA kinase, EC 2.7.1.24
   ATP + Dephospho-CoA => ADP + Coenzyme A + H+  (cytosol)
   Genes: coaE [UMNK88_102]

133. Triphosphoribosyl-dephospho-CoA synthase, EC 2.4.2.52
   ATP + Dephospho-CoA => 2'-(5''-triphosphoribosyl)-3'-dephospho-CoA + Adenine  (cytosol)
   Genes: citG [UMNK88_649]

134. L-aspartate oxidase
   L-Aspartate + Ubiquinone-8 => H+ + Iminoaspartate + Ubiquinol-8  (cytosol)
   Genes: nadB [UMNK88_3228]

135. Quinolinate synthase, EC 2.5.1.72
   Dihydroxyacetone phosphate + Iminoaspartate => 2 H2O + Phosphate + Quinolinate  (cytosol)
   Genes: nadA [UMNK88_788]

136. Nicotinate-nucleotide diphosphorylase (carboxylating), EC 2.4.2.19
   2 H+ + 5-Phospho-alpha-D-ribose 1-diphosphate + Quinolinate => CO2 + Nicotinate D-ribonucleotide + Diphosphate  (cytosol)
   Genes: nadC [UMNK88_107]

137. Nicotinate-nucleotide dimethylbenzimidazole phosphoribosyltransferase, EC 2.4.2.21
   5,6-Dimethylbenzimidazole + Nicotinate D-ribonucleotide => N1-(5-Phospho-alpha-D-ribosyl)-5,6-dimethylbenzimidazole + H+ + Nicotinate  (cytosol)
   Genes: cobT [UMNK88_2513]

138. Alpha-ribazole 5-phosphate phosphatase, EC 3.1.3.73
   N1-(5-Phospho-alpha-D-ribosyl)-5,6-dimethylbenzimidazole + H2O => Phosphate + N1-(alpha-D-ribosyl)-5,6-dimethylbenzimidazole  (cytosol)
   Genes: cobC [UMNK88_674]

139. Adenosylcobalamin 5'-phosphate synthase, EC 2.7.8.26
   Adenosine-GDP-cobinamide + N1-(alpha-D-ribosyl)-5,6-dimethylbenzimidazole => Adenosylcobalamin + GMP + H+  (cytosol)
   Genes: cobS [UMNK88_2514]

140. Cob(I)alamin adenosyltransferase, EC 2.5.1.17
   ATP + Cob(I)alamin + H+ <=> Adenosylcobalamin + Inorganic triphosphate  (cytosol)
   Genes: cobO [UMNK88_1599]

141. Cobinamide adenyltransferase, EC 2.5.1.17
   ATP + Cobinamide + H+ <=> Adenosyl cobinamide + Inorganic triphosphate  (cytosol)
   Genes: cobO [UMNK88_1599]

142. Adenosyl cobinamide kinase, EC 2.7.1.156
   Adenosyl cobinamide + ATP => Adenosyl cobinamide phosphate + ADP + H+  (cytosol)
   Genes: UMNK88_2515

143. Adenosyl cobinamide phosphate guanyltransferase, EC 2.7.7.62
   Adenosyl cobinamide phosphate + GTP + H+ => Adenosine-GDP-cobinamide + Diphosphate  (cytosol)
   Genes: UMNK88_2515

144. Adenosylcobalamin phosphate synthase
   N1-(5-Phospho-alpha-D-ribosyl)-5,6-dimethylbenzimidazole + Adenosine-GDP-cobinamide => Adenosylcobalamin-phosphate + GMP + H+  (cytosol)
   Genes: cobS [UMNK88_2514]

145. Adenosylcobalamin phosphate phosphatase
   Adenosylcobalamin-phosphate [cytosol] + H2O [periplasm] => Adenosylcobalamin [cytosol] + Phosphate [periplasm]
   Genes: cobC [UMNK88_674]

146. Nicotinic acid mononucleotide pyrophosphorylase, EC 6.3.4.21
   ATP + H2O + Nicotinate + 5-Phospho-alpha-D-ribose 1-diphosphate => ADP + Nicotinate D-ribonucleotide + Phosphate + Diphosphate  (cytosol)
   Genes: pncB [UMNK88_1085]

147. L-aspartate oxidase
   L-Aspartate + Menaquinone 8 => H+ + Iminoaspartate + Menaquinol 8  (cytosol)
   Genes: nadB [UMNK88_3228]

148. L-aspartate oxidase, EC 1.5.99
   L-Aspartate + Fumarate => H+ + Iminoaspartate + Succinate  (cytosol)
   Genes: nadB [UMNK88_3228]

149. L-aspartate oxidase, EC 1.4.3.16
   L-Aspartate + O2 => Hydrogen peroxide + H+ + Iminoaspartate  (cytosol)
   Genes: nadB [UMNK88_3228]

150. Chorismate pyruvate lyase, EC 4.1.3.40
   Chorismate => 4-Hydroxybenzoate + Pyruvate  (cytosol)
   Genes: UMNK88_4895

151. Cyclic pyranopterin monophosphate synthase, EC 4.1.99.18
   GTP + H2O => Cyclic pyranopterin monophosphate + Diphosphate  (cytosol)
   Genes: moaA [UMNK88_821] and moaC [UMNK88_823]

152. 3,4-Dihydroxy-2-butanone-4-phosphate synthase, EC 4.1.99.12
   D-Ribulose 5-phosphate => 3,4-dihydroxy-2-butanone 4-phosphate + Formate + H+  (cytosol)
   Genes: ribB [UMNK88_3794]

153. Riboflavin synthase, EC 2.5.1.9, 2.5.1.78
   4-(1-D-Ribitylamino)-5-aminouracil + 3,4-dihydroxy-2-butanone 4-phosphate => 6,7-Dimethyl-8-(1-D-ribityl)lumazine + 2 H2O + Phosphate  (cytosol)
   Genes: ribE [UMNK88_2124]

154. Riboflavin synthase, EC 2.5.1.9
   2 6,7-Dimethyl-8-(1-D-ribityl)lumazine => 4-(1-D-Ribitylamino)-5-aminouracil + Riboflavin  (cytosol)
   Genes: ribH [UMNK88_465]

155. Flavin reductase, EC 1.5.1.41, 1.5.1.30
   H+ + Nicotinamide adenine dinucleotide phosphate - reduced + Riboflavin => Nicotinamide adenine dinucleotide phosphate + Reduced riboflavin  (cytosol)
   Genes: UMNK88_4672 or (cysI [UMNK88_3443] and UMNK88_3444)

156. Flavin reductase (NAD), EC 1.5.1.41, 1.5.1.36
   H+ + Nicotinamide adenine dinucleotide - reduced + Riboflavin => Nicotinamide adenine dinucleotide + Reduced riboflavin  (cytosol)
   Genes: UMNK88_4672

157. Riboflavin kinase, EC 2.7.1.26
   ATP + Riboflavin => ADP + FMN + H+  (cytosol)
   Genes: ribF [UMNK88_23]

158. FMN adenylyltransferase, EC 2.7.7.2
   ATP + FMN + H+ => Flavin adenine dinucleotide oxidized + Diphosphate  (cytosol)
   Genes: ribF [UMNK88_23]

159. FMN reductase, EC 1.5.1.41, 1.5.1.42, 1.5.1.36, 1.5.1.39, 1.5.1.-
   FMN + H+ + Nicotinamide adenine dinucleotide - reduced => Reduced FMN + Nicotinamide adenine dinucleotide  (cytosol)
   Genes: UMNK88_1092 or UMNK88_4672

160. FMN reductase, EC 1.5.1.38, 1.5.1.39, 1.5.1.-
   FMN + H+ + Nicotinamide adenine dinucleotide phosphate - reduced => Reduced FMN + Nicotinamide adenine dinucleotide phosphate  (cytosol)
   Genes: UMNK88_4672 or UMNK88_1092 or (cysI [UMNK88_3443] and UMNK88_3444)

161. 2,3-dihydroxybenzoylserine hydrolase
   2,3-dihydroxybenzoylserine + H2O => 2,3-Dihydroxybenzoate + L-Serine  (cytosol)

162. 2,3-dihydro-2,3-dihydroxybenzoate dehydrogenase, EC 1.3.1.28
   2,3-Dihydro-2,3-dihydroxybenzoate + Nicotinamide adenine dinucleotide <=> 2,3-Dihydroxybenzoate + H+ + Nicotinamide adenine dinucleotide - reduced  (cytosol)
   Genes: entA [UMNK88_629]

163. 2,3-dihydroxybenzoate adenylate synthase, EC 2.7.7.58
   2,3-Dihydroxybenzoate + ATP + H+ => (2,3-Dihydroxybenzoyl)adenylate + Diphosphate  (cytosol)
   Genes: entE [UMNK88_627]

164. Enterochelin synthase
   3 (2,3-Dihydroxybenzoyl)adenylate + 3 L-seryl-AMP => 6 AMP + Enterochelin + 9 H+  (cytosol)
   Genes: entD [UMNK88_613]

165. (L-seryl)adenylate synthase
   ATP + H+ + L-Serine <=> Diphosphate + L-seryl-AMP  (cytosol)
   Genes: entF [UMNK88_619]

166. 1-Deoxy-D-xylulose kinase, EC 2.7.1
   ATP + 1-deoxy-D-xylulose => ADP + 1-deoxy-D-xylulose 5-phosphate + H+  (cytosol)
   Genes: xylB [UMNK88_4349]

167. Erythrose 4-phosphate dehydrogenase, EC 1.2.1.72
   D-Erythrose 4-phosphate + H2O + Nicotinamide adenine dinucleotide <=> 4-Phospho-D-erythronate + 2 H+ + Nicotinamide adenine dinucleotide - reduced  (cytosol)
   Genes: epd [UMNK88_3623] or gap [UMNK88_2244]

168. Erythronate 4-phosphate (4per) dehydrogenase, EC 1.1.1.290
   4-Phospho-D-erythronate + Nicotinamide adenine dinucleotide <=> H+ + Nicotinamide adenine dinucleotide - reduced + 2-Oxo-3-hydroxy-4-phosphobutanoate  (cytosol)
   Genes: UMNK88_2871

169. FAD reductase, EC 1.5.1.37, 1.5.1.36, 1.5.1.45
   Flavin adenine dinucleotide oxidized + H+ + Nicotinamide adenine dinucleotide - reduced => Flavin adenine dinucleotide reduced + Nicotinamide adenine dinucleotide  (cytosol)
   Genes: UMNK88_4672

170. FAD reductase, EC 1.5.1.45, 1.5.1.30
   Flavin adenine dinucleotide oxidized + H+ + Nicotinamide adenine dinucleotide phosphate - reduced => Flavin adenine dinucleotide reduced + Nicotinamide adenine dinucleotide phosphate  (cytosol)
   Genes: cysI [UMNK88_3443] and UMNK88_3444

171. GDP diphosphokinase, EC 2.7.6.5
   ATP + GDP => AMP + H+ + Guanosine 3',5'-bis(diphosphate)  (cytosol)
   Genes: UMNK88_3467 or UMNK88_4455

172. Guanosine-3',5'-bis(diphosphate) 3'-diphosphatase, EC 3.1.7.2
   H2O + Guanosine 3',5'-bis(diphosphate) => GDP + Diphosphate  (cytosol)
   Genes: UMNK88_4455

173. Glutathione hydralase (periplasmic), EC 3.4.19.13
   Reduced glutathione + H2O => Cys Gly + L-Glutamate  (periplasm)
   Genes: ggt [UMNK88_4215]

174. GTP cyclohydrolase I, EC 3.5.4.16
   GTP + H2O => 2-Amino-4-hydroxy-6-(erythro-1,2,3-trihydroxypropyl)dihydropteridine triphosphate + Formate + H+  (cytosol)
   Genes: folE [UMNK88_2698]

175. 6-carboxy-5,6,7,8-tetrahydropterin synthase, EC 4.1.2.50
   2-Amino-4-hydroxy-6-(erythro-1,2,3-trihydroxypropyl)dihydropteridine triphosphate + H2O => Acetaldehyde + 6-carboxy-5,6,7,8-tetrahydropterin + H+ + Inorganic triphosphate  (cytosol)
   Genes: queD [UMNK88_3446]

176. 7-deaza-7-carboxyguanine synthase, EC 4.3.99.3
   6-carboxy-5,6,7,8-tetrahydropterin + H+ => 7-deaza-7-carboxyguanine + Ammonium  (cytosol)

177. 7-cyano-7-carbaguanine synthase, EC 6.3.4.20
   ATP + 7-deaza-7-carboxyguanine + Ammonium => ADP + H2O + H+ + Phosphate + 7-cyano-7-carbaguanine  (cytosol)
   Genes: UMNK88_495

178. 7-cyano-7-deazaguanine reductase, EC 1.7.1.13
   3 H+ + 2 Nicotinamide adenine dinucleotide phosphate - reduced + 7-cyano-7-carbaguanine => 2 Nicotinamide adenine dinucleotide phosphate + 7-aminomethyl-7-deazaguanine  (cytosol)
   Genes: queF [UMNK88_3479]

179. Dihydroneopterin triphosphate 2'-epimerase, EC 5.1.99.
   2-Amino-4-hydroxy-6-(erythro-1,2,3-trihydroxypropyl)dihydropteridine triphosphate <=> Dihydromonapterin-triphosphate  (cytosol)
   Genes: UMNK88_2854

180. Dihydroneopterin triphosphate pyrophosphatase, EC 3.6.1.67
   2-Amino-4-hydroxy-6-(erythro-1,2,3-trihydroxypropyl)dihydropteridine triphosphate + H2O => Dihydroneopterin monophosphate + H+ + Diphosphate  (cytosol)
   Genes: UMNK88_99 or UMNK88_2337

181. Dihydroneopterin monophosphate dephosphorylase, EC 3.6.1.-
   Dihydroneopterin monophosphate + H2O => Dihydroneopterin + Phosphate  (cytosol)

182. Dihydroneopterin aldolase reversible, EC 4.1.2.25
   Dihydroneopterin <=> 6-hydroxymethyl dihydropterin + Glycolaldehyde  (cytosol)
   Genes: folB [UMNK88_3810]

183. 6-hydroxymethyl-dihydropterin pyrophosphokinase, EC 2.7.6.3
   6-hydroxymethyl dihydropterin + ATP => 6-hydroxymethyl-dihydropterin pyrophosphate + AMP + H+  (cytosol)
   Genes: folK [UMNK88_146]

184. Dihydroneopterin epimerase
   Dihydroneopterin <=> Dihydromonapterin  (cytosol)
   Genes: folB [UMNK88_3810]

185. Dihydromonapterin reductase
   Dihydromonapterin + H+ + Nicotinamide adenine dinucleotide phosphate - reduced => Nicotinamide adenine dinucleotide phosphate + Tetrahydromonapterin  (cytosol)
   Genes: UMNK88_2066

186. GTP cyclohydrolase II (25drapp), EC 3.5.4.25
   GTP + 3 H2O => 2,5-Diamino-6-(ribosylamino)-4-(3H)-pyrimidinone 5'-phosphate + Formate + 2 H+ + Diphosphate  (cytosol)
   Genes: ribA [UMNK88_1608]

187. Diaminohydroxyphosphoribosylaminopryrimidine deaminase (25drapp), EC 3.5.4.26
   2,5-Diamino-6-(ribosylamino)-4-(3H)-pyrimidinone 5'-phosphate + H2O + H+ => 5-Amino-6-(5'-phosphoribosylamino)uracil + Ammonium  (cytosol)
   Genes: ribD [UMNK88_464]

188. 5-amino-6-(5-phosphoribosylamino)uracil reductase, EC 1.1.1.193
   5-Amino-6-(5'-phosphoribosylamino)uracil + H+ + Nicotinamide adenine dinucleotide phosphate - reduced => 5-Amino-6-(5'-phosphoribitylamino)uracil + Nicotinamide adenine dinucleotide phosphate  (cytosol)
   Genes: ribD [UMNK88_464]

189. Pyrimidine phosphatase, EC 3.1.3.104, 3.1.3.-
   5-Amino-6-(5'-phosphoribitylamino)uracil + H2O => 4-(1-D-Ribitylamino)-5-aminouracil + Phosphate  (cytosol)

190. GTP diphosphokinase, EC 2.7.6.5
   ATP + GTP => AMP + Guanosine 3'-diphosphate 5'-triphosphate + H+  (cytosol)
   Genes: UMNK88_3467

191. Guanosine 3'-diphosphate 5'-triphosphate 3'-diphosphatase, EC 3.1.7.2
   Guanosine 3'-diphosphate 5'-triphosphate + H2O => GTP + Diphosphate  (cytosol)
   Genes: UMNK88_4455

192. Guanosine-5'-triphosphate,3'-diphosphate diphosphatase, EC 3.6.1.40, 3.6.1.11
   Guanosine 3'-diphosphate 5'-triphosphate + H2O => H+ + Phosphate + Guanosine 3',5'-bis(diphosphate)  (cytosol)
   Genes: UMNK88_4588

193. Hydroxyethylthiazole kinase, EC 2.7.1.50
   4-Methyl-5-(2-hydroxyethyl)-thiazole + ATP => 4-Methyl-5-(2-phosphoethyl)-thiazole + ADP + H+  (cytosol)
   Genes: thiM [UMNK88_2647]

194. Isochorismate synthase, EC 5.4.4.2
   Chorismate <=> Isochorismate  (cytosol)
   Genes: menF [UMNK88_2818]

195. Isochorismatase, EC 3.3.2.1
   H2O + Isochorismate => 2,3-Dihydro-2,3-dihydroxybenzoate + Pyruvate  (cytosol)
   Genes: entB [UMNK88_628]

196. Isochorismate synthase, EC 5.4.4.2
   Chorismate => Isochorismate  (cytosol)
   Genes: menF [UMNK88_626]

197. Hydroxymethylpyrimidine kinase (ATP), EC 2.7.1.49
   4-Amino-5-hydroxymethyl-2-methylpyrimidine + ATP => 4-Amino-2-methyl-5-phosphomethylpyrimidine + ADP + H+  (cytosol)
   Genes: thiD [UMNK88_2646] or UMNK88_3020

198. Lipoyl(octanoyl) transferase
   H+ + Octanoyl-ACP (n-C8:0ACP) => Acyl carrier protein + Octanoate (protein bound)  (cytosol)
   Genes: lipB [UMNK88_665]

199. Malonyl-CoA methyltransferase
   S-Adenosyl-L-methionine + Malonyl CoA => S-Adenosyl-L-homocysteine + Malonyl-CoA methyl ester  (cytosol)
   Genes: UMNK88_817

200. 3-Oxo-glutaryl-[ACP] methyl ester synthase
   H+ + Malonyl-[acyl-carrier protein] + Malonyl-CoA methyl ester => CO2 + Coenzyme A + 3-Oxo-glutaryl-[acyl-carrier protein] methyl ester  (cytosol)
   Genes: fabH [UMNK88_1361]

201. 3-Oxo-glutaryl-[ACP] methyl ester reductase
   H+ + Nicotinamide adenine dinucleotide phosphate - reduced + 3-Oxo-glutaryl-[acyl-carrier protein] methyl ester => 3-Hydroxyglutaryl-[acyl-carrier protein] methyl ester + Nicotinamide adenine dinucleotide phosphate  (cytosol)
   Genes: fabG [UMNK88_1363]

202. 3-Oxo-glutaryl-[ACP] methyl ester dehydratase, EC 4.2.1.59
   3-Hydroxyglutaryl-[acyl-carrier protein] methyl ester => Enoylglutaryl-[acyl-carrier protein] methyl ester + H2O  (cytosol)
   Genes: fabZ [UMNK88_185]

203. Enoylglutaryl-[ACP] methyl ester reductase, EC 1.3.1.10
   Enoylglutaryl-[acyl-carrier protein] methyl ester + H+ + Nicotinamide adenine dinucleotide phosphate - reduced => Glutaryl-[acyl-carrier protein] methyl ester + Nicotinamide adenine dinucleotide phosphate  (cytosol)
   Genes: UMNK88_1621

204. 3-Oxo-pimeloyl-[ACP] methyl ester synthase
   Glutaryl-[acyl-carrier protein] methyl ester + H+ + Malonyl-[acyl-carrier protein] => Acyl carrier protein + CO2 + 3-Oxo-pimeloyl-[acyl-carrier protein] methyl ester  (cytosol)
   Genes: UMNK88_2876

205. 3-Oxo-pimeloyl-[ACP] methyl ester reductase
   H+ + Nicotinamide adenine dinucleotide phosphate - reduced + 3-Oxo-pimeloyl-[acyl-carrier protein] methyl ester => 3-Hydroxypimeloyl-[acyl-carrier protein] methyl ester + Nicotinamide adenine dinucleotide phosphate  (cytosol)
   Genes: fabG [UMNK88_1363]

206. 3-Oxo-pimeloyl-[ACP] methyl ester dehydratase, EC 4.2.1.59
   3-Hydroxypimeloyl-[acyl-carrier protein] methyl ester => Enoylpimeloyl-[acyl-carrier protein] methyl ester + H2O  (cytosol)
   Genes: fabZ [UMNK88_185]

207. Enoylpimeloyl-[ACP] methyl ester reductase, EC 1.3.1.10
   Enoylpimeloyl-[acyl-carrier protein] methyl ester + H+ + Nicotinamide adenine dinucleotide phosphate - reduced => Nicotinamide adenine dinucleotide phosphate + Pimeloyl-[acyl-carrier protein] methyl ester  (cytosol)
   Genes: UMNK88_1621

208. Pimeloyl-[ACP] methyl ester esterase, EC 3.1.1.85
   H2O + Pimeloyl-[acyl-carrier protein] methyl ester => Methanol + Pimeloyl-[acyl-carrier protein]  (cytosol)
   Genes: bioH [UMNK88_4179]

209. 3-methyl-2-oxobutanoate hydroxymethyltransferase, EC 2.1.2.11
   3-Methyl-2-oxobutanoate + H2O + 5,10-Methylenetetrahydrofolate => 2-Dehydropantoate + 5,6,7,8-Tetrahydrofolate  (cytosol)
   Genes: panB [UMNK88_134]

210. 2-dehydropantoate 2-reductase, EC 1.1.1.169
   2-Dehydropantoate + H+ + Nicotinamide adenine dinucleotide phosphate - reduced => Nicotinamide adenine dinucleotide phosphate + (R)-Pantoate  (cytosol)
   Genes: panE [UMNK88_475] or ilvC [UMNK88_4584]

211. NAD diphosphatase, EC 3.6.1.22, 3.6.1.9
   H2O + Nicotinamide adenine dinucleotide => AMP + 2 H+ + NMN  (cytosol)
   Genes: UMNK88_4837 or ligA [UMNK88_3013]

212. Nicotinamide-nucleotide adenylyltransferase, EC 2.7.7.18, 2.7.7.1
   ATP + H+ + NMN => Nicotinamide adenine dinucleotide + Diphosphate  (cytosol)
   Genes: UMNK88_5309 or nadD [UMNK88_675]

213. Nicotinamide-nucleotide amidase, EC 3.5.1.42
   H2O + NMN => Ammonium + Nicotinate D-ribonucleotide  (cytosol)

214. NMN nucleosidase, EC 3.2.2.14
   H2O + NMN => H+ + Nicotinamide + Alpha-D-Ribose 5-phosphate  (cytosol)

215. Nicotinamidase, EC 3.5.1.19
   H2O + Nicotinamide => Nicotinate + Ammonium  (cytosol)
   Genes: UMNK88_2233

216. NAD kinase, EC 2.7.1.23
   ATP + Nicotinamide adenine dinucleotide => ADP + H+ + Nicotinamide adenine dinucleotide phosphate  (cytosol)
   Genes: UMNK88_3268

217. NAD nucleosidase, EC 3.5.1.-, 3.2.2.5, 3.2.2.6
   H2O + Nicotinamide adenine dinucleotide => ADPribose + H+ + Nicotinamide  (cytosol)

218. NADP phosphatase, EC 3.1.3.2, 3.1.3.-, 3.1.3.1
   H2O + Nicotinamide adenine dinucleotide phosphate => Nicotinamide adenine dinucleotide + Phosphate  (cytosol)

219. NAD synthase (nh3), EC 6.3.5.1, 6.3.1.5
   ATP + Deamino-NAD+ + Ammonium => AMP + H+ + Nicotinamide adenine dinucleotide + Diphosphate  (cytosol)
   Genes: nadE [UMNK88_2204]

220. Lipoate-ATP adenylate transferase, EC 6.3.1.20, 2.7.7.63
   ATP + Lipoate => Lipoyl-AMP + Diphosphate  (cytosol)
   Genes: UMNK88_5305

221. Lipoyl-adenylate protein ligase
   Lipoyl-AMP => AMP + Lipoate (protein bound)  (cytosol)
   Genes: UMNK88_5305

222. Octanoate non-lipoylated apo domain ligase
   ATP + H+ + Octanoate (n-C8:0) => AMP + Octanoate (protein bound) + Diphosphate  (cytosol)
   Genes: UMNK88_5305

223. Tyrosine lyase, EC 4.1.99.19
   S-Adenosyl-L-methionine + Nicotinamide adenine dinucleotide phosphate - reduced + L-Tyrosine => P-Cresol + 5'-Deoxyadenosine + Dehydroglycine + H+ + L-Methionine + Nicotinamide adenine dinucleotide phosphate  (cytosol)
   Genes: UMNK88_4831

224. Thiamine kinase, EC 2.7.1.89
   ATP + Thiamin => ADP + H+ + Thiamin monophosphate  (cytosol)
   Genes: thiK [UMNK88_1377]

225. Nmn hydrolysis, EC 3.1.3.5, 3.1.3.-
   H2O + NMN => Phosphate + N Ribosylnicotinamide  (extracellular space)
   Genes: queD [UMNK88_3446]

226. Biotin sulfoxide reductase
   D-biotin d-sulfoxide + H+ + Nicotinamide adenine dinucleotide - reduced => Biotin + H2O + Nicotinamide adenine dinucleotide  (cytosol)
   Genes: UMNK88_4333

227. Ribosylnicotinamide kinase, EC 2.7.1.22
   ATP + N Ribosylnicotinamide => ADP + H+ + NMN  (cytosol)
   Genes: UMNK88_5309

228. Biotin sulfoxide reductase, EC 1.-.-.-
   D-biotin d-sulfoxide + H+ + Nicotinamide adenine dinucleotide phosphate - reduced => Biotin + H2O + Nicotinamide adenine dinucleotide phosphate  (cytosol)
   Genes: UMNK88_4333

Subsystem: Cofactor and Prosthetic Group Biosynthesis